# Pla2g2d, phospholipase A2, group IID (Mus musculus)

Lipid-related gene in the LIPID MAPS Proteome Database (LMP002148). Gene ID 18782. UniProt Q3TYT9.

Synonyms: Splash; mGIID
Map Location: 4 D3 4 70.57 cM
Catalytic Activity: Phosphatidylcholine + H(2)O = 1- acylglycerophosphocholine + a carboxylate.
Cofactor: Note=Binds 1 calcium ion per subunit. ;
Similarity: Belongs to the phospholipase A2 family.
Subcellular Location: Secreted .
GO function: calcium ion binding (IEA); phospholipase A2 activity (IEA)
GO process: lipid catabolic process (IEA); phospholipid metabolic process (IEA)
GO component: extracellular region (IEA)
Domains: Phospholipase A2; Phospholipase A2 domain; Phospholipase A2, active site